Regulon: ZntR regulon
Species: Proteus mirabilis HI4320
Database: RegPrecise 3
Biological process: Zinc resistance
Effector: Zinc ion, (Zn2+)
Regulator family: MerR
Regulator locus tag: PMI3282
Regulog: ZntR - Enterobacteriales
Regulator type: Transcription factor
Regulation mode: activator
Size: 1 genes in 1 operons
Method: comparative genomics reconstruction; positions are relative to the first gene's start codon

Regulated operons:
- zntA. Site: ACTCTGGACTCTACTCCAAGCT at -74 (score 6.5). Genes: zntA (PMI3600): Lead, cadmium, zinc and mercury transporting ATPase (EC 3.6.3.3) (EC 3.6.3.5); Copper-translocating P-type ATPase (EC 3.6.3.4).
